ZDB-PUB-171124-4
GO-CAM causal activity model. Organism: Danio rerio.
Gene products: fer

Activities:
1. activity of fer [PMID 29168762]
   is causally upstream of or within blood vessel development [PMID 29168762]